Coenzyme A biosynthesis in Burkholderia orbicola (strain AU 1054)

Class: Cofactor biosynthesis

Sub-pathway: CoA from (R)-pantothenate
Step 1 of 5: Type III pantothenate kinase, gene coaX (Bcen_2291), UniProt Q1BT63, EC 2.7.1.33
  (R)-pantothenate + ATP = (R)-4'-phosphopantothenate + ADP + H(+) [RHEA:16373]
  Cofactors: NH4(+), K(+)
  Location: Cytoplasm
  Evidence for the pathway: by sequence model
Step 4 of 5: Phosphopantetheine adenylyltransferase, gene coaD (Bcen_2193), UniProt Q1BTG1, EC 2.7.7.3
  (R)-4'-phosphopantetheine + ATP + H(+) = 3'-dephospho-CoA + diphosphate [RHEA:19801]
  Cofactors: Mg(2+)
  Location: Cytoplasm
  Function: Reversibly transfers an adenylyl group from ATP to 4'-phosphopantetheine, yielding dephospho-CoA (dPCoA) and pyrophosphate.
  Evidence for the pathway: by sequence model
